Relations of Homo sapiens ARID3A in Comparative Toxicogenomics Database, through Pathway Commons
Pathway Commons computed the links between genes from records about chemicals. Many just mean that two genes share a chemical or a treatment in the cited papers.

ARID3A has its expression controlled by NOG [PMID 27188386]; TGFB1 [PMID 30165855].
ARID3A is affected by 17beta-estradiol [PMID 30165855]; 2-methylcholine [PMID 21179406]; Delta(9)-tetrahydrocannabinol [PMID 29691375]; FR900359 [PMID 37730182]; N-Nitrosopyrrolidine [PMID 32234424]; Zinc deficiency [PMID 22171008]; aflatoxin B1 [PMID 22100608, 30157460]; aristolochic acid A [PMID 33212167]; atrazine [PMID 22378314]; benzo[a]pyrene [PMID 27901495, 30157460, 32234424, 34015484]; benzo[e]pyrene [PMID 30157460]; bisphenol A [PMID 31601247, 31675489, 33376534]; caffeine [PMID 35688186]; copper(II) sulfate [PMID 19549813]; dicrotophos [PMID 28302478]; dorsomorphin [PMID 27188386]; doxorubicin [PMID 29803840]; hydrogen peroxide [PMID 23410634]; menadione [PMID 20044591, 23410634]; methapyrilene [PMID 30157460]; methylmercury chloride [PMID 23179753]; ozone [PMID 35430440]; paracetamol [PMID 22230336]; phenylmercury acetate [PMID 26272509, 27188386]; sodium arsenite [PMID 29301061, 29361514].
ARID3A is affected by sulforaphane [PMID 31838189]; sunitinib [PMID 31533062]; tert-butyl hydroperoxide [PMID 23410634]; valproic acid [PMID 23179753, 29154799].